Reactions with no subsystem in Homo sapiens (part 7 of 7)
Subsystem of Swainston2016 - Reconstruction of human metabolic network (Recon 2.2) (BioModels MODEL1603150001), a genome-scale metabolic model of Homo sapiens. It holds 849 reactions and 174 genes.

reaction | equation | compartment | EC | gene rule | PMID
r1183: EC:3.1.1.13 | H2O + Cholesterol-ester-arach → arachidonate + H+ + cholesterol | endoplasmic reticulum | 3.1.1.13 | CEL or LIPA | 11230747, 8112342
ESTRAABCtc: 17beta-estradiol 3-glucosiduronic acid transport by ABCA8 | ATP(4-) [cytoplasm] + H2O [cytoplasm] + 17beta-estradiol 3-glucosiduronic acid [extracellular space] → H+ [cytoplasm] + ADP(3-) [cytoplasm] + phosphate [cytoplasm] + 17beta-estradiol 3-glucosiduronic acid [cytoplasm] | several | - | ABCA8 | 12379217, 24653705
ESTRGLCABCCte: 17beta-estradiol 3-glucosiduronic acid transport by ABCA11 | ATP(4-) [cytoplasm] + H2O [cytoplasm] + 17beta-estradiol 3-glucosiduronic acid [cytoplasm] → H+ [cytoplasm] + ADP(3-) [cytoplasm] + phosphate [cytoplasm] + 17beta-estradiol 3-glucosiduronic acid [extracellular space] | several | - | ABCC11 | 12764137, 15537867, 17092765, 21182469, 24653705
ESTROSABCCte: estrone-sulphate transport by ABCA11 | ATP(4-) [cytoplasm] + H2O [cytoplasm] + estrone 3-sulfate(1-) [cytoplasm] → H+ [cytoplasm] + ADP(3-) [cytoplasm] + phosphate [cytoplasm] + estrone 3-sulfate(1-) [extracellular space] | several | - | ABCC11 | 12764137, 15537867, 17092765, 21182469, 24653705
ESTRSABCtc: estrone-sulphate transport by ABCA8 | ATP(4-) [cytoplasm] + H2O [cytoplasm] + estrone 3-sulfate(1-) [extracellular space] → H+ [cytoplasm] + ADP(3-) [cytoplasm] + phosphate [cytoplasm] + estrone 3-sulfate(1-) [cytoplasm] | several | - | ABCA8 | 12379217, 24653705
12HTACRhr: oxidation of tacrolimus in hepatocytes | H+ + NADPH(4-) + dioxygen + Tacrolimus → 12-HT or M-VI, 12-hydroxy tacrolimus + H2O + NADP(3-) | endoplasmic reticulum | 1.14.13.-, 1.14.14.1 | CYP3A4 or CYP3A5 | 12190331, 1382896, 16501005, 17965516, 25345908, 7536652
12HTACRitr | 12-HT or M-VI, 12-hydroxy tacrolimus [endoplasmic reticulum] ⇌ 12-HT or M-VI, 12-hydroxy tacrolimus [cytoplasm] | several | - | - | 25345908
12HTACRtu: efflux of 12-hydroxy tacrolimus into intestinal lumen by ABC transporter | 12-HT or M-VI, 12-hydroxy tacrolimus [cytoplasm] + ATP(4-) [cytoplasm] + H2O [cytoplasm] → 12-HT or M-VI, 12-hydroxy tacrolimus [extracellular space] + ADP(3-) [cytoplasm] + H+ [cytoplasm] + phosphate [cytoplasm] | several | - | - | 12190331, 25345908
12HTACRtep: exit of 12-hydroxy tacrolimus into portal blood | 12-HT or M-VI, 12-hydroxy tacrolimus [cytoplasm] ⇌ 12-HT or M-VI, 12-hydroxy tacrolimus [extracellular space] | several | - | - | 12676880, 25345908, 8732283
14HMDZALThr: oxidation of 4-OH-midazolam to 1,4-Dihydroxy-midazolam in hepatocytes | 4-OH-midazolam + H+ + NADPH(4-) + dioxygen → 1,4-Dihydroxy-midazolam + H2O + NADP(3-) | endoplasmic reticulum | 1.14.13.-, 1.14.14.1 | CYP3A4 or CYP3A5 | 17635335, 18256203, 25345908, 3196361, 8185679, 8689807
14HMDZitr | 1,4-Dihydroxy-midazolam [endoplasmic reticulum] ⇌ 1,4-Dihydroxy-midazolam [cytoplasm] | several | - | - | 25345908
14MDZtev: efflux of 1,4-Dihydroxy-midazolam into hepatic vein | 1,4-Dihydroxy-midazolam [cytoplasm] ⇌ 1,4-Dihydroxy-midazolam [extracellular space] | several | - | - | 18256203, 25345908, 7199324
14HMDZhr: oxidation of 1''-OH-midazolam to 1,4-Dihydroxy-midazolam in hepatocytes | 1'-OH-midazolam + H+ + NADPH(4-) + dioxygen → 1,4-Dihydroxy-midazolam + H2O + NADP(3-) | endoplasmic reticulum | 1.14.13.-, 1.14.14.1 | CYP3A4 or CYP3A5 | 17635335, 18256203, 25345908, 3196361, 8185679, 8689807
1HMDGLUChr: glucuronidation of 1''-OH-midazolam in enterocytes | 1'-OH-midazolam + UDP-alpha-D-glucuronate(3-) → 1'-OH-midazolam-glucuronide + H+ + UDP(3-) | endoplasmic reticulum | - | UGT1A4 or UGT2B4 or UGT2B7 | 17998299, 25345908
1OHMDZhr: oxidation of midazolam to 1''-OH-midazolam in hepatocytes | H+ + Midazolam + NADPH(4-) + dioxygen → 1'-OH-midazolam + H2O + NADP(3-) | endoplasmic reticulum | 1.14.13.-, 1.14.14.1 | CYP3A4 or CYP3A5 | 17635335, 18256203, 25345908, 3196361, 8185679, 8689807
1OHMDZitr | 1'-OH-midazolam [endoplasmic reticulum] ⇌ 1'-OH-midazolam [cytoplasm] | several | - | - | 25345908
1OHMDZtep: efflux of 1''-OH-midazolam into portal blood | 1'-OH-midazolam [cytoplasm] ⇌ 1'-OH-midazolam [extracellular space] | several | - | - | 17498391, 25345908
3HLVSTAChep: conversion of 3''''-hydroxy-lovastatin lactone to acid form | 3''-hydroxy-lovastatin lactone form + H2O → 3''-hydroxy-lovastatin acid form + H+ | cytoplasm | 3.1.1.2 | PON3 | 1929403, 25345908
3HLVSTACtbc: release of 3''''-hydroxy-lovastatin acid form into bile | 3''-hydroxy-lovastatin acid form [cytoplasm] + ATP(4-) [cytoplasm] + H2O [cytoplasm] → 3''-hydroxy-lovastatin acid form [extracellular space] + ADP(3-) [cytoplasm] + H+ [cytoplasm] + phosphate [cytoplasm] | several | - | - | 1929403, 25345908
3OHACMPhr: oxidation of acetaminophen to 3-OH-acetaminophen in hepatocytes | acetaminophen/paracetamol + H+ + NADPH(4-) + dioxygen → 3-hydroxy-acetaminophen + H2O + NADP(3-) | endoplasmic reticulum | 1.14.13.- | CYP2A6 or CYP2E1 | 11095574, 25345908
4BHGLZABCt: excretion of 4-beta-OH-gliclazide into bile | 4-beta-OH-gliclazide [cytoplasm] + ATP(4-) [cytoplasm] + H2O [cytoplasm] → 4-beta-OH-gliclazide [extracellular space] + ADP(3-) [cytoplasm] + H+ [cytoplasm] + phosphate [cytoplasm] | several | - | - | 25345908
4BHGLZtev: excretion of 4-beta-OH-gliclazide into hepatic vein | 4-beta-OH-gliclazide [cytoplasm] ⇌ 4-beta-OH-gliclazide [extracellular space] | several | - | - | 25345908, 8825191
4BHGLZhr: oxidation of gliclazide to 4-beta-OH-gliclazide in hepatocytes | Gliclazide + H+ + NADPH(4-) + dioxygen → 4-beta-OH-gliclazide + H2O + NADP(3-) | endoplasmic reticulum | - | - | 17517049, 1794262, 18204476, 25345908, 3984386, 8825191
4BHGLZitr | 4-beta-OH-gliclazide [endoplasmic reticulum] ⇌ 4-beta-OH-gliclazide [cytoplasm] | several | - | - | 25345908
4HMDGLUCtev: efflux of 4-OH-midazolam-glucuronide into hepatic vein | 4-OH-midazolam-glucuronide [cytoplasm] ⇌ 4-OH-midazolam-glucuronide [extracellular space] | several | - | - | 18256203, 25345908, 7199324
4HMDZGLUChr: glucuronidation of 4-OH-midazolam in enterocytes | 4-OH-midazolam + UDP-alpha-D-glucuronate(3-) → 4-OH-midazolam-glucuronide + H+ + UDP(3-) | endoplasmic reticulum | - | UGT1A4 or UGT2B4 or UGT2B7 | 17998299, 18256203, 25345908, 3196361, 8185679, 8689807
4HMDGLUCitr | 4-OH-midazolam-glucuronide [endoplasmic reticulum] ⇌ 4-OH-midazolam-glucuronide [cytoplasm] | several | - | - | 25345908
4OHMDZhr: oxidation of midazolam to 4-OH-midazolam in hepatocytes | H+ + Midazolam + NADPH(4-) + dioxygen → 4-OH-midazolam + H2O + NADP(3-) | endoplasmic reticulum | 1.14.13.-, 1.14.14.1 | CYP3A4 or CYP3A5 | 17635335, 18256203, 25345908, 3196361, 8185679, 8689807
4OHMDZitr | 4-OH-midazolam [endoplasmic reticulum] ⇌ 4-OH-midazolam [cytoplasm] | several | - | - | 25345908
4OHMDZtev: efflux of 4-OH-midazolam into hepatic vein | 4-OH-midazolam [cytoplasm] ⇌ 4-OH-midazolam [extracellular space] | several | - | - | 18256203, 25345908, 7199324
6AHGLZABCt: excretion of 6-alpha-OH-gliclazide into bile | 6-alpha-OH-gliclazide [cytoplasm] + ATP(4-) [cytoplasm] + H2O [cytoplasm] → 6-alpha-OH-gliclazide [extracellular space] + ADP(3-) [cytoplasm] + H+ [cytoplasm] + phosphate [cytoplasm] | several | - | - | 25345908
6AHGLZtev: excretion of 6-alpha-OH-gliclazide into hepatic vein | 6-alpha-OH-gliclazide [cytoplasm] ⇌ 6-alpha-OH-gliclazide [extracellular space] | several | - | - | 25345908, 8825191
6AHGLZhr: oxidation of gliclazide to 6-alpha-OH-gliclazide in hepatocytes | Gliclazide + H+ + NADPH(4-) + dioxygen → 6-alpha-OH-gliclazide + H2O + NADP(3-) | endoplasmic reticulum | - | - | 17517049, 1794262, 18204476, 25345908, 3984386, 8825191
6AHGLZitr | 6-alpha-OH-gliclazide [endoplasmic reticulum] ⇌ 6-alpha-OH-gliclazide [cytoplasm] | several | - | - | 25345908
6BHGLZABCt: excretion of 6-beta-OH-gliclazide into bile | 6-beta-OH-gliclazide [cytoplasm] + ATP(4-) [cytoplasm] + H2O [cytoplasm] → 6-beta-OH-gliclazide [extracellular space] + ADP(3-) [cytoplasm] + H+ [cytoplasm] + phosphate [cytoplasm] | several | - | - | 25345908
6BHGLZtev: excretion of 6-beta-OH-gliclazide into hepatic vein | 6-beta-OH-gliclazide [cytoplasm] ⇌ 6-beta-OH-gliclazide [extracellular space] | several | - | - | 25345908, 8825191
6BHGLZGLCABCt: excretion of 6-beta-OH-gliclazide-glucuronide into bile | 6-beta-OH-gliclazide-glucuronide [cytoplasm] + ATP(4-) [cytoplasm] + H2O [cytoplasm] → 6-beta-OH-gliclazide-glucuronide [extracellular space] + ADP(3-) [cytoplasm] + H+ [cytoplasm] + phosphate [cytoplasm] | several | - | - | 25345908
6BHGLZGLCtev: excretion of 6-beta-OH-gliclazide-glucuronide into hepatic vein | 6-beta-OH-gliclazide-glucuronide [cytoplasm] ⇌ 6-beta-OH-gliclazide-glucuronide [extracellular space] | several | - | - | 25345908, 8825191
6BHGLZGLChr: glucuronidation of 6-beta-OH-gliclazide-glucuronide in hepatocytes | 6-beta-OH-gliclazide + UDP-alpha-D-glucuronate(3-) → 6-beta-OH-gliclazide-glucuronide + H+ + UDP(3-) | endoplasmic reticulum | - | - | 25345908, 3984386
6BHGLZGLCitr | 6-beta-OH-gliclazide-glucuronide [endoplasmic reticulum] ⇌ 6-beta-OH-gliclazide-glucuronide [cytoplasm] | several | - | - | 25345908
6BHGLZhr: oxidation of gliclazide to 6-beta-OH-gliclazide in hepatocytes | Gliclazide + H+ + NADPH(4-) + dioxygen → 6-beta-OH-gliclazide + H2O + NADP(3-) | endoplasmic reticulum | 1.14.13.-, 1.14.14.1 | CYP2C19 or CYP2C8 or CYP2C9 or CYP2D6 | 17517049, 1794262, 18204476, 25345908, 3984386, 8825191
6BHGLZitr | 6-beta-OH-gliclazide [endoplasmic reticulum] ⇌ 6-beta-OH-gliclazide [cytoplasm] | several | - | - | 25345908
7AHGLZABCt: excretion of 7-alpha-OH-gliclazide into bile | 7-alpha-OH-gliclazide [cytoplasm] + ATP(4-) [cytoplasm] + H2O [cytoplasm] → 7-alpha-OH-gliclazide [extracellular space] + ADP(3-) [cytoplasm] + H+ [cytoplasm] + phosphate [cytoplasm] | several | - | - | 25345908
7AHGLZtev: excretion of 7-alpha-OH-gliclazide into hepatic vein | 7-alpha-OH-gliclazide [cytoplasm] ⇌ 7-alpha-OH-gliclazide [extracellular space] | several | - | - | 25345908, 8825191
7AHGLZhr: oxidation of gliclazide to 7-alpha-OH-gliclazide in hepatocytes | Gliclazide + H+ + NADPH(4-) + dioxygen → 7-alpha-OH-gliclazide + H2O + NADP(3-) | endoplasmic reticulum | - | - | 17517049, 1794262, 18204476, 25345908, 3984386, 8825191
7AHGLZitr | 7-alpha-OH-gliclazide [endoplasmic reticulum] ⇌ 7-alpha-OH-gliclazide [cytoplasm] | several | - | - | 25345908
7BHGLZABCt: excretion of 7-beta-OH-gliclazide into bile | 7-beta-OH-gliclazide [cytoplasm] + ATP(4-) [cytoplasm] + H2O [cytoplasm] → 7-beta-OH-gliclazide [extracellular space] + ADP(3-) [cytoplasm] + H+ [cytoplasm] + phosphate [cytoplasm] | several | - | - | 25345908
7BHGLZtev: excretion of 7-beta-OH-gliclazide into hepatic vein | 7-beta-OH-gliclazide [cytoplasm] ⇌ 7-beta-OH-gliclazide [extracellular space] | several | - | - | 25345908, 8825191
7BHGLZGLCABCt: excretion of 7-beta-OH-gliclazide-glucuronide into bile | 7-beta-OH-gliclazide-glucuronide [cytoplasm] + ATP(4-) [cytoplasm] + H2O [cytoplasm] → 7-beta-OH-gliclazide-glucuronide [extracellular space] + ADP(3-) [cytoplasm] + H+ [cytoplasm] + phosphate [cytoplasm] | several | - | - | 25345908
7BHGLZGLCtev: excretion of 7-beta-OH-gliclazide-glucuronide into hepatic vein | 7-beta-OH-gliclazide-glucuronide [cytoplasm] ⇌ 7-beta-OH-gliclazide-glucuronide [extracellular space] | several | - | - | 25345908, 8825191
7BHGLZGLChr: glucuronidation of 7-beta-OH-gliclazide-glucuronide in hepatocytes | 7-beta-OH-gliclazide + UDP-alpha-D-glucuronate(3-) → 7-beta-OH-gliclazide-glucuronide + H+ + UDP(3-) | endoplasmic reticulum | - | - | 25345908, 3984386
7BHGLZGLCitr | 7-beta-OH-gliclazide-glucuronide [endoplasmic reticulum] ⇌ 7-beta-OH-gliclazide-glucuronide [cytoplasm] | several | - | - | 25345908
7BHGLZhr: oxidation of gliclazide to 7-beta-OH-gliclazide in hepatocytes | Gliclazide + H+ + NADPH(4-) + dioxygen → 7-beta-OH-gliclazide + H2O + NADP(3-) | endoplasmic reticulum | 1.14.13.-, 1.14.14.1 | CYP2C19 or CYP2C8 or CYP2C9 | 17517049, 1794262, 18204476, 25345908, 3984386, 8825191
7BHGLZitr | 7-beta-OH-gliclazide [endoplasmic reticulum] ⇌ 7-beta-OH-gliclazide [cytoplasm] | several | - | - | 25345908
ACMPtu: efflux of acetaminophen by P-gp from the enterocytes into lumen | acetaminophen/paracetamol [cytoplasm] + ATP(4-) [cytoplasm] + H2O [cytoplasm] → acetaminophen/paracetamol [extracellular space] + ADP(3-) [cytoplasm] + H+ [cytoplasm] + phosphate [cytoplasm] | several | 3.6.3.44 | ABCB1 | 16930294, 20955690, 25345908
ACMPdt: uptake of acetaminophen by enterocytes | acetaminophen/paracetamol [extracellular space] ⇌ acetaminophen/paracetamol [cytoplasm] | several | - | - | 25345908, 34689, 8165189
ACMPitr | acetaminophen/paracetamol [cytoplasm] ⇌ acetaminophen/paracetamol [endoplasmic reticulum] | several | - | - | 25345908
ACMPGLUChr: glucuronidation of acetaminophen in hepatocytes | acetaminophen/paracetamol + UDP-alpha-D-glucuronate(3-) → Acetaminophen glucuronide + H+ + UDP(3-) | endoplasmic reticulum | 2.4.1.17 | UGT1A1 or UGT1A6 or UGT1A9 | 11215692, 11714888, 25345908
ACMPGLUitr | Acetaminophen glucuronide [endoplasmic reticulum] ⇌ Acetaminophen glucuronide [cytoplasm] | several | - | - | 25345908
ACMPGLUtep: efflux of acetaminophen-glucuronide-conjugate from enterocytes into portal blood | Acetaminophen glucuronide [cytoplasm] + ATP(4-) [cytoplasm] + H2O [cytoplasm] → Acetaminophen glucuronide [extracellular space] + ADP(3-) [cytoplasm] + H+ [cytoplasm] + phosphate [cytoplasm] | several | - | ABCC3 | 25345908
ACMPGLUthc: uptake of acetaminophen-glucuronide-conjugate by the hepatocytes | Acetaminophen glucuronide [extracellular space] + ATP(4-) [cytoplasm] + H2O [cytoplasm] → Acetaminophen glucuronide [cytoplasm] + ADP(3-) [cytoplasm] + H+ [cytoplasm] + phosphate [cytoplasm] | several | - | ABCC3 | 25345908
NAPQIhr | acetaminophen/paracetamol + H+ + NADPH(4-) + dioxygen → 2 H2O + NADP(3-) + N-acetyl-1,4-benzoquinone imine | endoplasmic reticulum | - | - | 25345908
ACMPthc: uptake of acetaminophen by the hepatocytes | acetaminophen/paracetamol [extracellular space] + ATP(4-) [cytoplasm] + H2O [cytoplasm] → acetaminophen/paracetamol [cytoplasm] + ADP(3-) [cytoplasm] + H+ [cytoplasm] + phosphate [cytoplasm] | several | - | ABCC3 | 25345908
ACMPGLUTdt: uptake of acetaminophen-glutathione-conjugate into the enterocytes | acetaminophen glutathione conjugate [extracellular space] ⇌ acetaminophen glutathione conjugate [cytoplasm] | several | - | - | 25345908, 533560
ACMPGLUTtep: efflux of acetaminophen-glutathione-conjugate from enterocytes into portal blood | acetaminophen glutathione conjugate [cytoplasm] + ATP(4-) [cytoplasm] + H2O [cytoplasm] → acetaminophen glutathione conjugate [extracellular space] + ADP(3-) [cytoplasm] + H+ [cytoplasm] + phosphate [cytoplasm] | several | - | ABCC3 | 25345908
ACMPGLUTthc: uptake of acetaminophen-glutathione-conjugate by the hepatocytes | acetaminophen glutathione conjugate [extracellular space] + ATP(4-) [cytoplasm] + H2O [cytoplasm] → acetaminophen glutathione conjugate [cytoplasm] + ADP(3-) [cytoplasm] + H+ [cytoplasm] + phosphate [cytoplasm] | several | - | ABCC3 | 25345908
ACMPGLUTitr | acetaminophen glutathione conjugate [cytoplasm] ⇌ acetaminophen glutathione conjugate [endoplasmic reticulum] | several | - | - | 25345908
ACMPGLUTTRsc | acetaminophen glutathione conjugate + 2 H2O → cysteine-conjugate-acetaminophen + glycine + L-glutamate(1-) + H+ | endoplasmic reticulum | - | - | 25345908
CYSACMPitr | cysteine-conjugate-acetaminophen [endoplasmic reticulum] ⇌ cysteine-conjugate-acetaminophen [cytoplasm] | several | - | - | 25345908
CYSAMPtev: efflux of cysteine-conjugate-acetaminophen into hepatic vein | ATP(4-) [cytoplasm] + cysteine-conjugate-acetaminophen [cytoplasm] + H2O [cytoplasm] → ADP(3-) [cytoplasm] + cysteine-conjugate-acetaminophen [extracellular space] + H+ [cytoplasm] + phosphate [cytoplasm] | several | - | - | 1026559, 11215692, 25345908
AM19CSALThr: alternative pathway for formation of AM19 from AM1 in hepatocytes | AM1 (cyclosporine) + H+ + NADPH(4-) + dioxygen → AM19 (cyclosporine) + H2O + NADP(3-) | endoplasmic reticulum | 1.14.13.-, 1.14.14.1 | CYP3A4 or CYP3A5 | 25345908, 8595701
AM19CSitr | AM19 (cyclosporine) [endoplasmic reticulum] ⇌ AM19 (cyclosporine) [cytoplasm] | several | - | - | 25345908
AM19CSteb: efflux of AM19-cyclosporine into bile | AM19 (cyclosporine) [cytoplasm] + ATP(4-) [cytoplasm] + H2O [cytoplasm] → ADP(3-) [cytoplasm] + AM19 (cyclosporine) [extracellular space] + H+ [cytoplasm] + phosphate [cytoplasm] | several | - | - | 9626758, 1788988, 25345908, 3276417, 8361996, 8595701
Am19CStev: efflux of AM19-cyclosporine into hepatic vein | AM19 (cyclosporine) [cytoplasm] ⇌ AM19 (cyclosporine) [extracellular space] | several | - | - | 9626758, 1788988, 25345908, 3276417, 8361996, 8595701
AM19CShr: oxidation of AM9 to AM19 (cyclosporine) in hepatocytes | AM9 (cyclosporine) + H+ + NADPH(4-) + dioxygen → AM19 (cyclosporine) + H2O + NADP(3-) | endoplasmic reticulum | - | - | 10503812, 25345908, 2568911, 8361996
AM1ACCShr: oxidation of AM1c to AM1Ac in hepatocytes (alternative mechanism) | AM1c (cyclosporine) + dioxygen → AM1Ac (cyclosporine) + H2O + H+ | endoplasmic reticulum | - | - | 25345908, 8361996, 8595701
AM1C9CShr: oxidation of AM1c to AM1c9 in hepatocytes (alternative mechanism) | AM1c (cyclosporine) + H+ + NADPH(4-) + dioxygen → AM1c9 (cyclosporine) + H2O + NADP(3-) | endoplasmic reticulum | - | - | 25345908, 8361996, 8595701
AM1C9CSitr | AM1c9 (cyclosporine) [endoplasmic reticulum] ⇌ AM1c9 (cyclosporine) [cytoplasm] | several | - | - | 25345908
AM1C9CSteb: efflux of AM1c9-cyclosporine into bile | AM1c9 (cyclosporine) [cytoplasm] + ATP(4-) [cytoplasm] + H2O [cytoplasm] → ADP(3-) [cytoplasm] + AM1c9 (cyclosporine) [extracellular space] + H+ [cytoplasm] + phosphate [cytoplasm] | several | - | - | 9626758, 1788988, 25345908, 3276417, 8361996, 8595701
AM1C9CStev: efflux of AM1c9-cyclosporine into hepatic vein | AM1c9 (cyclosporine) [cytoplasm] ⇌ AM1c9 (cyclosporine) [extracellular space] | several | - | - | 9626758, 1788988, 25345908, 3276417, 8361996, 8595701
AM1CCShr: oxidation of cyclosporine to AM1c in hepatocytes | cyclosporine + H+ + NADPH(4-) + dioxygen → AM1c (cyclosporine) + H2O + NADP(3-) | endoplasmic reticulum | - | - | 10503812, 25345908, 2568911, 8361996
AM1CGLChr: glucuronidation of AM1c in hepatocytes | AM1c (cyclosporine) + UDP-alpha-D-glucuronate(3-) → AM1c-glucuronide (cyclosporine) + H+ + UDP(3-) | endoplasmic reticulum | - | - | 25345908, 8361996
AM1CCSitr | AM1c (cyclosporine) [endoplasmic reticulum] ⇌ AM1c (cyclosporine) [cytoplasm] | several | - | - | 25345908
AM1CCSteb: efflux of AM1c-cyclosporine into bile | AM1c (cyclosporine) [cytoplasm] + ATP(4-) [cytoplasm] + H2O [cytoplasm] → ADP(3-) [cytoplasm] + AM1c (cyclosporine) [extracellular space] + H+ [cytoplasm] + phosphate [cytoplasm] | several | - | - | 9626758, 1788988, 25345908, 3276417, 8361996, 8595701
AM1CCStev: efflux of AM1c-cyclosporine into hepatic vein | AM1c (cyclosporine) [cytoplasm] ⇌ AM1c (cyclosporine) [extracellular space] | several | - | - | 9626758, 1788988, 25345908, 3276417, 8361996, 8595701
AM1CSAhr: oxidation of cyclosporine to AM1 in hepatocytes | cyclosporine + H+ + NADPH(4-) + dioxygen → AM1 (cyclosporine) + H2O + NADP(3-) | endoplasmic reticulum | 1.14.13.-, 1.14.14.1 | CYP3A4 or CYP3A5 | 10503812, 25345908, 2568911, 8361996
AM1CSAitr | AM1 (cyclosporine) [endoplasmic reticulum] ⇌ AM1 (cyclosporine) [cytoplasm] | several | - | - | 25345908
AM1CSAtep: efflux of AM1 (cyclosporine) into portal blood | AM1 (cyclosporine) [cytoplasm] ⇌ AM1 (cyclosporine) [extracellular space] | several | - | - | 1389941, 25345908, 8361996, 8595701, 8849485
Am1CSAteb: efflux of AM1-cyclosporine into bile | AM1 (cyclosporine) [cytoplasm] + ATP(4-) [cytoplasm] + H2O [cytoplasm] → ADP(3-) [cytoplasm] + AM1 (cyclosporine) [extracellular space] + H+ [cytoplasm] + phosphate [cytoplasm] | several | - | - | 9626758, 1788988, 25345908, 3276417, 8361996, 8595701
AM9CSAhr: oxidation of cyclosporine to AM9 in hepatocytes | cyclosporine + H+ + NADPH(4-) + dioxygen → AM9 (cyclosporine) + H2O + NADP(3-) | endoplasmic reticulum | 1.14.13.-, 1.14.14.1 | CYP3A4 or CYP3A5 | 10503812, 25345908, 2568911, 8361996
AM9CSAitr | AM9 (cyclosporine) [endoplasmic reticulum] ⇌ AM9 (cyclosporine) [cytoplasm] | several | - | - | 25345908
AM9CSAteb: efflux of AM9-cyclosporine into bile | AM9 (cyclosporine) [cytoplasm] + ATP(4-) [cytoplasm] + H2O [cytoplasm] → ADP(3-) [cytoplasm] + AM9 (cyclosporine) [extracellular space] + H+ [cytoplasm] + phosphate [cytoplasm] | several | - | - | 9626758, 1788988, 25345908, 3276417, 8361996, 8595701
AM9CSAtep: efflux of AM9 (cyclosporine) into portal blood | AM9 (cyclosporine) [cytoplasm] ⇌ AM9 (cyclosporine) [extracellular space] | several | - | - | 1389941, 25345908, 8361996, 8595701, 8849485
CRGLZABCt: excretion of carboxy-gliclazide into bile | ATP(4-) [cytoplasm] + carboxy-gliclazide [cytoplasm] + H2O [cytoplasm] → ADP(3-) [cytoplasm] + carboxy-gliclazide [extracellular space] + H+ [cytoplasm] + phosphate [cytoplasm] | several | - | - | 25345908
CRGLZtev: excretion of carboxy-gliclazide into hepatic vein | carboxy-gliclazide [cytoplasm] ⇌ carboxy-gliclazide [extracellular space] | several | - | - | 25345908, 8825191
CRGLZhr: oxidation of methyl-hydroxy-gliclazide to carboxy-gliclazide in hepatocytes | Methyl-hydroxy-gliclazide + dioxygen → carboxy-gliclazide + H2O + H+ | endoplasmic reticulum | - | - | 17517049, 1794262, 18204476, 25345908, 3984386, 8825191
CRGLZitr | carboxy-gliclazide [endoplasmic reticulum] ⇌ carboxy-gliclazide [cytoplasm] | several | - | - | 25345908
CSAtd: uptake of cyclosporine by the enterocytes | cyclosporine [extracellular space] ⇌ cyclosporine [cytoplasm] | several | - | - | 1540489, 25345908
CSAtu: efflux of cyclosporine by P-gp from the enterocytes into lumen | ATP(4-) [cytoplasm] + cyclosporine [cytoplasm] + H2O [cytoplasm] → ADP(3-) [cytoplasm] + cyclosporine [extracellular space] + H+ [cytoplasm] + phosphate [cytoplasm] | several | 3.6.3.44 | ABCB1 | 20103563, 25345908
CSAitr | cyclosporine [cytoplasm] ⇌ cyclosporine [endoplasmic reticulum] | several | - | - | 25345908
GLZABCteb: excretion of gliclazide into bile | ATP(4-) [cytoplasm] + Gliclazide [cytoplasm] + H2O [cytoplasm] → ADP(3-) [cytoplasm] + Gliclazide [extracellular space] + H+ [cytoplasm] + phosphate [cytoplasm] | several | - | - | 25345908
GLZtd: uptake of gliclazide into enterocytes | Gliclazide [extracellular space] ⇌ Gliclazide [cytoplasm] | several | - | - | 1794262, 18844675, 25345908
GLZitr | Gliclazide [cytoplasm] ⇌ Gliclazide [endoplasmic reticulum] | several | - | - | 25345908
MHGLZhr: oxidation of gliclazide to methyl-hydroxy-gliclazide in hepatocytes | Gliclazide + H+ + NADPH(4-) + dioxygen → H2O + Methyl-hydroxy-gliclazide + NADP(3-) | endoplasmic reticulum | 1.14.13.-, 1.14.14.1 | CYP2C18 or CYP2C19 or CYP2C9 | 17517049, 1794262, 18204476, 25345908, 3984386, 8825191
MHGLZitr | Methyl-hydroxy-gliclazide [endoplasmic reticulum] ⇌ Methyl-hydroxy-gliclazide [cytoplasm] | several | - | - | 25345908
MHGLZABCt: excretion of Methyl-hydroxy-gliclazide into bile | ATP(4-) [cytoplasm] + H2O [cytoplasm] + Methyl-hydroxy-gliclazide [cytoplasm] → ADP(3-) [cytoplasm] + H+ [cytoplasm] + Methyl-hydroxy-gliclazide [extracellular space] + phosphate [cytoplasm] | several | - | - | 25345908
MHGLZtev: excretion of Methyl-hydroxy-gliclazide into hepatic vein | Methyl-hydroxy-gliclazide [cytoplasm] ⇌ Methyl-hydroxy-gliclazide [extracellular space] | several | - | - | 25345908, 8825191
LVACLAChep: reconversion of open acid form to lactone form of lovastatin | ATP(4-) + lovastatin-hydroxyacid form → AMP(2-) + lovastatin lactone form + diphosphate(3-) | cytoplasm | - | - | 11560866, 11950779, 25345908, 7905377
LVSTACIDhep: conversion of pro-durg lovastatin to active hydroxyacid form in hepatocytes | H2O + lovastatin lactone form → H+ + lovastatin-hydroxyacid form | cytoplasm | 3.1.1.2 | PON3 | 1929403, 15772423, 25345908, 9929499
LVSTACIDtu: efflux of lovastatin acid by P-gp from the enterocytes into lumen | ATP(4-) [cytoplasm] + H2O [cytoplasm] + lovastatin-hydroxyacid form [cytoplasm] → ADP(3-) [cytoplasm] + H+ [cytoplasm] + lovastatin-hydroxyacid form [extracellular space] + phosphate [cytoplasm] | several | 3.6.3.44 | ABCB1 | 20103563, 25345908
LVSTACIDitr | lovastatin-hydroxyacid form [cytoplasm] ⇌ lovastatin-hydroxyacid form [endoplasmic reticulum] | several | - | - | 25345908
LVSTACOXD6Hhep: hydroxylation of lovastatin-hydroxyacid form to 6''-beta-hydroxy-lovastatin-acid form | H+ + lovastatin-hydroxyacid form + NADPH(4-) + dioxygen → 6'-beta-hydroxy-lovastatin-acid form + H2O + NADP(3-) | endoplasmic reticulum | 1.14.13.-, 1.14.14.1 | CYP2C8 or CYP3A4 or CYP3A5 | 15998357, 25345908
LVSTACOXD6MEhep: hydroxylation of lovastatin-hydroxyacid form to 6''-beta-hydroxy-lovastatin-acid form | H+ + lovastatin-hydroxyacid form + NADPH(4-) + dioxygen → 6'-exomethylene-lovastatin-acid form + 2 H2O + NADP(3-) | endoplasmic reticulum | 1.14.13.-, 1.14.14.1 | CYP2C8 or CYP3A4 or CYP3A5 | 15998357, 25345908
LVSTPGPtu: efflux of lovastatin lactone by P-gp from the enterocytes into lumen | ATP(4-) [cytoplasm] + H2O [cytoplasm] + lovastatin lactone form [cytoplasm] → ADP(3-) [cytoplasm] + H+ [cytoplasm] + lovastatin lactone form [extracellular space] + phosphate [cytoplasm] | several | 3.6.3.44 | ABCB1 | 20103563, 25345908
LVSTtu: uptake of lovastatin by enterocytes | lovastatin lactone form [extracellular space] ⇌ lovastatin lactone form [cytoplasm] | several | - | - | 16714062, 25345908
LVSTitr | lovastatin lactone form [cytoplasm] ⇌ lovastatin lactone form [endoplasmic reticulum] | several | - | - | 25345908
LVSTOXD3Hhep: oxidation of lovastatin to 3''''-hydroxy-lovastatin in hepatocytes | H+ + lovastatin lactone form + NADPH(4-) + dioxygen → 3''-hydroxy-lovastatin lactone form + H2O + NADP(3-) | endoplasmic reticulum | 1.14.13.-, 1.14.14.1 | CYP2C8 or CYP3A4 or CYP3A5 | 11029845, 15998357, 1929403, 25345908
3HLVSTitr | 3''-hydroxy-lovastatin lactone form [endoplasmic reticulum] ⇌ 3''-hydroxy-lovastatin lactone form [cytoplasm] | several | - | - | 25345908
LVSTOXD6Hhep: oxidation of lovastatin to 6''-beta-hydroxy-lovastatin in hepatocytes | H+ + lovastatin lactone form + NADPH(4-) + dioxygen → 6'-beta-hydroxy-lovastatin lactone form + H2O + NADP(3-) | endoplasmic reticulum | 1.14.13.-, 1.14.14.1 | CYP2C8 or CYP3A4 or CYP3A5 | 11029845, 15998357, 1929403, 25345908
LVSTOXD6METhep: oxidation of lovastatin to 6''-exomethylene-lovastatin in hepatocytes | H+ + lovastatin lactone form + NADPH(4-) + dioxygen → 6'-exomethylene-lovastatin lactone form + 2 H2O + NADP(3-) | endoplasmic reticulum | 1.14.13.-, 1.14.14.1 | CYP2C8 or CYP3A4 or CYP3A5 | 11029845, 15998357, 1929403, 25345908
MDZGLCtev: efflux of midazolam-glucuronide into hepatic vein | Midazolam-glucuronide [cytoplasm] ⇌ Midazolam-glucuronide [extracellular space] | several | - | - | 18256203, 25345908, 7199324
MDZtd: uptake of midazolam by enterocytes | Midazolam [extracellular space] ⇌ Midazolam [cytoplasm] | several | - | - | 17498391, 25345908
MDZtu: efflux of midazolam by P-gp from the enterocytes into lumen | ATP(4-) [cytoplasm] + H2O [cytoplasm] + Midazolam [cytoplasm] → ADP(3-) [cytoplasm] + H+ [cytoplasm] + Midazolam [extracellular space] + phosphate [cytoplasm] | several | 3.6.3.44 | ABCB1 | 12751631, 25345908
MDZitr | Midazolam [cytoplasm] ⇌ Midazolam [endoplasmic reticulum] | several | - | - | 25345908
MDZGLChr | Midazolam + UDP-alpha-D-glucuronate(3-) → UDP(3-) + Midazolam-glucuronide | endoplasmic reticulum | - | - | 25345908
MDZGLCitr | Midazolam-glucuronide [endoplasmic reticulum] ⇌ Midazolam-glucuronide [cytoplasm] | several | - | - | 25345908
TACRDtsc: uptake of tacrolimus by enterocytes | Tacrolimus [extracellular space] ⇌ Tacrolimus [cytoplasm] | several | - | - | 12676880, 25345908
TACRtu: efflux of tacrolimus into intestinal lumen by P-gp | ATP(4-) [cytoplasm] + H2O [cytoplasm] + Tacrolimus [cytoplasm] → ADP(3-) [cytoplasm] + H+ [cytoplasm] + phosphate [cytoplasm] + Tacrolimus [extracellular space] | several | - | ABCB1 | 12190331, 12676880, 25345908
TACRitr | Tacrolimus [cytoplasm] ⇌ Tacrolimus [endoplasmic reticulum] | several | - | - | 25345908